Relations of Homo sapiens LAMB4 in Comparative Toxicogenomics Database, through Pathway Commons

LAMB4 is affected by Mercury [PMID 16823088]; S-(1,2-dichlorovinyl)-L-cysteine [PMID 35811015]; benzo[a]pyrene [PMID 21871943, 27901495]; bisphenol A [PMID 31601247]; crocidolite asbestos [PMID 29523930]; lipopolysaccharide [PMID 35811015].